Organism: Salinibacter ruber (strain DSM 13855 / M31)

Sub-pathway: L-seryl-tRNA(Sec) from L-serine and tRNA(Sec)
Step 1 of 1: Serine--tRNA ligase, gene serS (SRU_1855), UniProt Q2S1G4, EC 6.1.1.11
  tRNA(Ser) + L-serine + ATP = L-seryl-tRNA(Ser) + AMP + diphosphate + H(+) [RHEA:12292]
  tRNA(Sec) + L-serine + ATP = L-seryl-tRNA(Sec) + AMP + diphosphate + H(+) [RHEA:42580]
  Location: Cytoplasm
  Evidence for the pathway: by sequence model

Pathway: selenocysteinyl-tRNA(Sec) biosynthesis (aminoacyl-trna biosynthesis) in Salinibacter ruber (strain DSM 13855 / M31).
